A KEGG ortholog group

Pathways:
- Toll and Imd signaling pathway (map04624)

Name of this ortholog: peptidoglycan-recognition protein LF
KEGG ortholog K24077
Symbol: PGRP-LF

Genes in model organisms:
- Drosophila melanogaster (fruit fly): PGRP-LF

Cross-references:
- GO: 0042834

References:
- Maillet F et al. The Drosophila peptidoglycan recognition protein PGRP-LF blocks PGRP-LC and IMD/JNK pathway activation. Cell Host Microbe 3:293-303 (2008) PMID:18474356
